Inhibitory Signaling at the Receptor and Cellular Level; Advances in Our Understanding of GABAergic Neurotransmission and the Mechanisms by Which It Is Disrupted in Epilepsy
Regulation of Inhibitory Signaling at the Receptor and Cellular Level; Advances in Our Understanding of GABAergic Neurotransmission and the Mechanisms by Which It Is Disrupted in Epilepsy. Allison E. Tipton, et al. Front Synaptic Neurosci. 2022;14:914374. PMC9302637, F2

SE-induced alterations in the transcription of GABAR subunit genes. Following status epilepticus (SE), our group and others have described an increase in the transcription of the α4 subunit gene (GABRA4), and a decrease in the transcription of GABRA1. Investigations into the mechanisms behind these transcriptomic alterations have shown (on right) increased levels of BDNF after SE that lead to PKC/MAPK activation and increased levels of the immediate early gene transcription factor Egr3, both transcript and protein, as well as increased binding of Egr3 to the GABRA4 core promoter region and (on bottom left) BDNF-induced activation of the JAK2/STAT3 pathway, through TrkB receptors (dependent also on p75NTR (remains unknown whether p75NTR is at membrane or intracellular), leading to STAT3 phosphorylation and binding of pSTAT3 homodimers to the ICER promoter, resulting in increased ICER transcription. Binding of the ICER repressor with CREB/pCREB to the GABRA1 promoter results in decreased transcription of GABRA1 and α1 subunit levels. Ultimately, these changes lead to an increase in the presence of α4 - containing GABAARs and a decrease in α1-containing GABAARs at the synapse, which may contribute to epileptogenesis in the post-SE setting. Figure generated using BioRender.com.

Candidate Homo sapiens genes, from OCR of the figure and alias matching: BDNF, JAK2, STAT3, GABRA1, EGR3, GABRA4
